Text mining of the figure suggests these Homo sapiens genes: LDLR, FASN, HMGCR, ACLY, CD36, FAS

Caption: In malignant cells, the biosynthesis of fatty acids and cholesterol both use acetyl-CoA as the starting substrate. Acetyl-CoA is carboxylated by the enzyme ACC1 to form malonyl-CoA, which then undergoes a multi-step condensation reaction catalyzed by fatty acid synthase (FASN), resulting in the production of a 16-carbon saturated fatty acid. Subsequently, under the action of stearoyl-CoA desaturase (SCD1), the saturated fatty acid undergoes desaturation to be converted into a monounsaturated fatty acid. The biosynthesis of cholesterol relies on the mevalonate pathway, where acetyl-CoA undergoes a series of transformation steps to form 3-hydroxy-3-methylglutaryl-CoA (HMG-CoA), which is then reduced to mevalonate by HMG-CoA reductase (HMGCR), ultimately synthesizing cholesterol through a series of complex biochemical reactions. Furthermore, during the proliferation and development of tumor cells, the expression of fatty acid transport proteins such as CD36 and fatty acid-binding proteins (FABP) is upregulated, enhancing the activity of FASN, thereby accelerating the uptake of fatty acids and cholesterol. In summary, tumor cells regulate lipid metabolism through various mechanisms to meet their high demand for lipids and ensure an adequate supply of lipids required for their rapid proliferation. Therefore, disrupting these regulatory mechanisms may provide new strategies and potential therapeutic targets for cancer treatment
Paper: Targeting Metabolic Reprogramming in Bladder Cancer Immunotherapy: A Precision Medicine Approach. Fuyang Liu, et al. Biomedicines. 2025 May;13(5). PMC12108893, F4
Pathway figure: In malignant cells, the biosynthesis of fatty acids and cholesterol both use acetyl-CoA as the starting substrate
